# Gamma-secretase complex (APH1A, NCSTN, PSENEN, PSEN1, TMP21)

Organism: Homo sapiens
Source: CORUM
Cell line: HEK-293 cells; SHSY-5Y cells
Purification: coimmunoprecipitation
Reference: PMID 16641999

TMP21 (TMP10), a 219-amino-acid type 1 transmembrane protein, is a member of the p24 cargo-protein family that is involved in protein transport and quality control in the endoplasmic reticulum and Golgi. TMP21 protein also resides at the plasma membrane (which is one of the principal subcellular locations for gamma- and epsilon-cleavage of many substrates).

Subunits (5):
- TMED10 (transmembrane p24 trafficking protein 10): Transmembrane emp24 domain-containing protein 10
- PSEN1 (presenilin 1): Presenilin-1
- NCSTN (nicastrin): Nicastrin
- APH1A (aph-1A gamma-secretase subunit): Gamma-secretase subunit APH-1A
- PSENEN (presenilin enhancer, gamma-secretase subunit): Gamma-secretase subunit PEN-2

Functions: Golgi apparatus; plasma membrane; Notch signaling pathway; protein processing; regulation of DNA-binding transcription factor activity; gamma-secretase complex
